A compound

Properties
  Formula: C14H14ClN. HCl
  Exact mass: 267.0582
  Mol weight: 268.1816

Name of this compound: beta-Chloro-alpha-phenylbenzeneethanamine hydrochloride
KEGG compound C15411
Also called: 2-Chloro-1,2-diphenylethylamine hydrochloride

Cross-references
  PubChem: 17396408
  ChEBI: 79912
  NIKKAJI: J2.794.397G
